APBA2: innate immunity interactions
Curated in InnateDB. Organism: Homo sapiens.

APBA2 interacts with EGR1 (physical association; APBA2 dna). chromatin immunoprecipitation assay, prostate cancer cell line, PMID 19032775